Organism: Mus musculus

Ligands in cell-cell communication lists:
1. Gpc4 (Glypican-4): listed by OmniPath ligrecextra; stimulation

Receptor: Ins1
Protein name: Insulin-1